EC 1.1.1.299: malate dehydrogenase [NAD(P)(+)]

Class: Oxidoreductases (EC 1.-.-.-) > Acting on the CH-OH group of donors (EC 1.1.-.-) > With NAD(+) or NADP(+) as acceptor (EC 1.1.1.-)
Reaction catalysed:
- (S)-malate + NAD(+) = oxaloacetate + NADH + H(+)
- (S)-malate + NADP(+) = oxaloacetate + NADPH + H(+)
Rhea reactions: (S)-malate + NADP(+) = oxaloacetate + NADPH + H(+) (RHEA:10824); (S)-malate + NAD(+) = oxaloacetate + NADH + H(+) (RHEA:21432)
Comments:
- This enzyme, which was characterized from the methanogenic archaeon Methanobacterium thermoautotrophicum, catalyzes only the reduction of oxaloacetate, and can use NAD(+) and NADP(+) with similar specific activity.
- Different from EC 1.1.1.37, EC 1.1.1.82 and EC 1.1.5.4.

Swiss-Prot proteins (6 in 6 organisms):
- Aeropyrum pernix (strain ATCC 700893 / DSM 11879 / JCM 9820 / NBRC 100138 / K1): mdh (Q9YEA1)
- Methanococcus maripaludis (strain DSM 14266 / JCM 13030 / NBRC 101832 / S2 / LL): mdh (Q6LZI3)
- Methanopyrus kandleri (strain AV19 / DSM 6324 / JCM 9639 / NBRC 100938): mdh (Q8TWG5)
- Methanosphaera stadtmanae (strain ATCC 43021 / DSM 3091 / JCM 11832 / MCB-3): mdh (Q2NGI3)
- Methanothermobacter marburgensis (strain ATCC BAA-927 / DSM 2133 / JCM 14651 / NBRC 100331 / OCM 82 / Marburg) (Methanobacterium thermoautotrophicum): mdh (D9PVI7)
- Methanothermobacter thermautotrophicus (strain ATCC 29096 / DSM 1053 / JCM 10044 / NBRC 100330 / Delta H) (Methanobacterium thermoautotrophicum): mdh (O26290)
